# Magnesium protoporphyrin
KEGG compound C03516
Also called: Magnesium protoporphyrin IX; Mg-protoporphyrin IX

[Properties]
  Formula: C34H32MgN4O4
  Exact mass: 584.2274
  Mol weight: 584.95

[Reactions]
  ATP + Protoporphyrin + Magnesium cation + H2O <=> ADP + Orthophosphate + Magnesium protoporphyrin + 2 H+ (R03877, EC 6.6.1.1)
  S-Adenosyl-L-methionine + Magnesium protoporphyrin <=> S-Adenosyl-L-homocysteine + Magnesium protoporphyrin monomethyl ester (R04237, EC 2.1.1.11)

[Pathways]
  Porphyrin metabolism (map00860)
  Metabolic pathways (map01100)
  Biosynthesis of secondary metabolites (map01110)

[Cross-references]
  PubChem: 6325
  KNApSAcK: C00007369
